Transport (pathway) (part 2 of 10)

ModelSEED model template for microbial. Each reaction is followed by the functional roles that bring it into a model.

H2O [inside] + D-Glucose [inside] + Ubiquinone-8 [outside] => H+ [inside] + GLCN [inside] + Ubiquinol-8 [outside] (rxn08608; conditional)
  requires: Soluble aldose sugar dehydrogenase, PQQ-dependent (EC 1.1.5.-) OR Glucose dehydrogenase, PQQ-dependent (EC 1.1.5.2)
GLCN [inside] <=> GLCN [outside] (rxn08610; gapfilling)
D-Glucarate [inside] <=> D-Glucarate [outside] (rxn08614; gapfilling)
D-Glucose [inside] <=> D-Glucose [outside] (rxn08617; gapfilling)
L-Glutamine [inside] <=> L-Glutamine [outside] (rxn08625; gapfilling)
L-Glutamate [outside] + GABA [inside] <=> L-Glutamate [inside] + GABA [outside] (rxn08628; conditional)
  requires: Probable glutamate/gamma-aminobutyrate antiporter
L-Glutamate [inside] <=> L-Glutamate [outside] (rxn08633; gapfilling)
D-Glyceraldehyde [inside] <=> D-Glyceraldehyde [outside] (rxn08635; gapfilling)
BET [inside] <=> BET [outside] (rxn08639; gapfilling)
Phosphate [inside] + Glycerol-3-phosphate [outside] <=> Phosphate [outside] + Glycerol-3-phosphate [inside] (rxn08642; gapfilling)
Glycerol-3-phosphate [inside] <=> Glycerol-3-phosphate [outside] (rxn08643; gapfilling)
H+ [outside] + Glycerate [outside] <=> H+ [inside] + Glycerate [inside] (rxn08644; gapfilling)
Glycolate [inside] <=> Glycolate [outside] (rxn08653; gapfilling)
Glycine [outside] + Na+ [outside] <=> Glycine [inside] + Na+ [inside] (rxn08661; conditional)
  requires: Na(+)-linked D-alanine glycine permease
Guanosine [inside] <=> Guanosine [outside] (rxn08672; gapfilling)
Oxidized glutathione [inside] <=> Oxidized glutathione [outside] (rxn08674; gapfilling)
GTP [inside] <=> GTP [outside] (rxn08680; gapfilling)
Guanine [inside] <=> Guanine [outside] (rxn08682; gapfilling)
H2S [inside] <=> H2S [outside] (rxn08689; gapfilling)
H2 [inside] <=> H2 [outside] (rxn08691; gapfilling)
H+ [outside] + 3-Coumaric acid [outside] <=> H+ [inside] + 3-Coumaric acid [inside] (rxn08701; gapfilling)
Palmitate [inside] <=> Palmitate [outside] (rxn08704; gapfilling)
hexadecenoate [inside] <=> hexadecenoate [outside] (rxn08705; gapfilling)
H+ [outside] + Hexanoate [outside] <=> H+ [inside] + Hexanoate [inside] (rxn08714; gapfilling)
H2O [inside] + ATP [inside] + Hg2+ [inside] => ADP [inside] + Phosphate [inside] + H+ [inside] + Hg2+ [outside] (rxn08715; conditional)
  requires: Lead, cadmium, zinc and mercury transporting ATPase (EC 3.6.3.3) (EC 3.6.3.5)
L-Histidine [inside] <=> L-Histidine [outside] (rxn08721; gapfilling)
H+ [outside] + Dihydro-3-coumaric acid [outside] <=> H+ [inside] + Dihydro-3-coumaric acid [inside] (rxn08725; gapfilling)
2 H+ [inside] + H2 [inside] + Ubiquinone-8 [inside] => 2 H+ [outside] + Ubiquinol-8 [inside] (rxn08734; conditional)
  requires: (Uptake hydrogenase large subunit (EC 1.12.99.6) AND Uptake hydrogenase small subunit precursor (EC 1.12.99.6)) OR (Ni,Fe-hydrogenase I cytochrome b subunit AND Ni,Fe-hydrogenase III medium subunit AND Formate hydrogenlyase subunit 3 AND Formate hydrogenlyase subunit 2 AND Formate hydrogenlyase subunit 7 AND Cytochrome d ubiquinol oxidase subunit I (EC 1.10.3.-) AND Formate hydrogenlyase subunit 6 AND Formate hydrogenlyase subunit 4 AND Formate hydrogenlyase complex 3 iron-sulfur protein AND Formate hydrogenlyase subunit 5)
2 H+ [inside] + H2 [inside] + Menaquinone 8 [inside] => 2 H+ [outside] + Menaquinol 8 [inside] (rxn08735; conditional)
  requires: Uptake hydrogenase large subunit (EC 1.12.99.6) AND Uptake hydrogenase small subunit precursor (EC 1.12.99.6)
2 H+ [inside] + H2 [inside] + 2-Demethylmenaquinone 8 [inside] => 2 H+ [outside] + 2-Demethylmenaquinol 8 [inside] (rxn08736; conditional)
  requires: Uptake hydrogenase large subunit (EC 1.12.99.6) AND Uptake hydrogenase small subunit precursor (EC 1.12.99.6)
HYXN [inside] <=> HYXN [outside] (rxn08737; gapfilling)
H+ [outside] + L-Idonate [outside] <=> H+ [inside] + L-Idonate [inside] (rxn08742; conditional)
  requires: L-idonate, D-gluconate, 5-keto-D-gluconate transporter
L-Isoleucine [inside] <=> L-Isoleucine [outside] (rxn08747; gapfilling)
H+ [inside] + indol [inside] <=> H+ [outside] + indol [outside] (rxn08750; gapfilling)
H2O [inside] + ATP [inside] + K+ [outside] => ADP [inside] + Phosphate [inside] + H+ [inside] + K+ [inside] (rxn08762; conditional)
  requires: Potassium-transporting ATPase B chain (EC 3.6.3.12) (TC 3.A.3.7.1) OR Potassium-transporting ATPase A chain (EC 3.6.3.12) (TC 3.A.3.7.1) OR Potassium-transporting ATPase C chain (EC 3.6.3.12) (TC 3.A.3.7.1)
H+ [outside] + LACT [outside] <=> H+ [inside] + LACT [inside] (rxn08781; conditional)
  requires: Lactose permease
L-Leucine [inside] <=> L-Leucine [outside] (rxn08786; gapfilling)
L-Lactate [inside] <=> L-Lactate [outside] (rxn08795; gapfilling)
L-Lysine [outside] + H+ [outside] <=> L-Lysine [inside] + H+ [inside] (rxn08854; conditional)
  requires: Lysine-specific permease
L-Lysine [inside] <=> L-Lysine [outside] (rxn08856; gapfilling)
2 H+ [outside] + L-Malate [outside] <=> 2 H+ [inside] + L-Malate [inside] (rxn08865; conditional)
  requires: Aerobic C4-dicarboxylate transporter for fumarate, L-malate, D-malate, succunate, aspartate
3 H+ [outside] + L-Malate [outside] <=> 3 H+ [inside] + L-Malate [inside] (rxn08866; gapfilling)
L-Malate [inside] <=> L-Malate [outside] (rxn08868; gapfilling)
H2O [inside] + ATP [inside] + Maltohexaose [outside] => ADP [inside] + Phosphate [inside] + H+ [inside] + Maltohexaose [inside] (rxn08869; conditional)
  requires: Maltoporin (maltose/maltodextrin high-affinity receptor, phage lambda receptor protein) OR Maltose/maltodextrin ABC transporter, permease protein MalF OR Maltose/maltodextrin ABC transporter, permease protein MalG OR Maltose/maltodextrin transport ATP-binding protein MalK (EC 3.6.3.19) OR Maltose/maltodextrin ABC transporter, substrate binding periplasmic protein MalE
H2O [inside] + ATP [inside] + Maltopentaose [outside] <=> ADP [inside] + Phosphate [inside] + H+ [inside] + Maltopentaose [inside] (rxn08871; gapfilling)
H2O [inside] + ATP [inside] + Maltotetraose [outside] <=> ADP [inside] + Phosphate [inside] + H+ [inside] + Maltotetraose [inside] (rxn08877; gapfilling)
2 Phosphate [inside] + D-mannose-6-phosphate [outside] <=> 2 Phosphate [outside] + D-mannose-6-phosphate [inside] (rxn08879; conditional)
  requires: Hexose phosphate transport protein UhpT
D-Mannose [inside] <=> D-Mannose [outside] (rxn08886; gapfilling)
L-Methionine [inside] <=> L-Methionine [outside] (rxn08920; gapfilling)
H2O [inside] + ATP [inside] + Mg [outside] => ADP [inside] + Phosphate [inside] + H+ [inside] + Mg [inside] (rxn08924; universal)
H+ [outside] + S-Methyl-L-methionine [outside] <=> H+ [inside] + S-Methyl-L-methionine [inside] (rxn08944; gapfilling)
3 H+ [outside] + 2 Na+ [inside] <=> 3 H+ [inside] + 2 Na+ [outside] (rxn08982; gapfilling)
2 H+ [outside] + Na+ [inside] <=> 2 H+ [inside] + Na+ [outside] (rxn08983; gapfilling)
Na+ [inside] <=> Na+ [outside] (rxn08985; gapfilling)
H+ [outside] + Ni2+ [inside] <=> H+ [inside] + Ni2+ [outside] (rxn08990; gapfilling)
Ni2+ [inside] <=> Ni2+ [outside] (rxn08991; gapfilling)
Nicotinamide ribonucleotide [outside] <=> Nicotinamide ribonucleotide [inside] (rxn08995; conditional)
  requires: Ribosyl nicotinamide transporter, PnuC-like
H2O [inside] + Nicotinamide ribonucleotide [outside] <=> H+ [inside] + ribose-5-phosphate [inside] + Nicotinamide [inside] (rxn08996; gapfilling)
Nitrite [inside] <=> Nitrite [outside] (rxn08999; conditional)
  requires: Nitrite extrusion protein NarK
H+ [outside] + Nitrate [inside] + Ubiquinol-8 [inside] => H2O [inside] + Nitrite [inside] + Ubiquinone-8 [inside] (rxn09001; conditional)
  requires: Assimilatory nitrate reductase large subunit (EC:1.7.99.4) OR (Respiratory nitrate reductase delta chain (EC 1.7.99.4) AND Respiratory nitrate reductase beta chain (EC 1.7.99.4) AND Respiratory nitrate reductase gamma chain (EC 1.7.99.4) AND Respiratory nitrate reductase alpha chain (EC 1.7.99.4)) OR Periplasmic nitrate reductase precursor (EC 1.7.99.4) OR Respiratory nitrate reductase subunit, conjectural (EC 1.7.99.4) OR (Nitrate reductase cytochrome c550-type subunit AND Polyferredoxin NapH (periplasmic nitrate reductase) AND Ferredoxin-type protein NapG (periplasmic nitrate reductase) AND Cytochrome c-type protein NapC)
H+ [outside] + Nitrate [inside] + Menaquinol 8 [inside] <=> H2O [inside] + Nitrite [inside] + Menaquinone 8 [inside] (rxn09003; conditional)
  requires: Nitrite reductase [NAD(P)H] large subunit (EC 1.7.1.4) OR Assimilatory nitrate reductase large subunit (EC:1.7.99.4) OR (Respiratory nitrate reductase delta chain (EC 1.7.99.4) AND Respiratory nitrate reductase beta chain (EC 1.7.99.4) AND Respiratory nitrate reductase gamma chain (EC 1.7.99.4) AND Respiratory nitrate reductase alpha chain (EC 1.7.99.4)) OR Periplasmic nitrate reductase precursor (EC 1.7.99.4) OR Respiratory nitrate reductase subunit, conjectural (EC 1.7.99.4)
Nitrite [inside] + Nitrate [outside] <=> Nitrite [outside] + Nitrate [inside] (rxn09004; gapfilling)
Nitrate [inside] <=> Nitrate [outside] (rxn09005; gapfilling)
NO [inside] <=> NO [outside] (rxn09008; gapfilling)
ocdca [inside] <=> ocdca [outside] (rxn09034; gapfilling)
octadecenoate [inside] <=> octadecenoate [outside] (rxn09035; gapfilling)
Ornithine [inside] <=> Ornithine [outside] (rxn09048; conditional)
  requires: Ornithine transporter
Orotate [inside] <=> Orotate [outside] (rxn09050; gapfilling)
H+ [outside] + alpha-Tolualdehyde [outside] <=> H+ [inside] + alpha-Tolualdehyde [inside] (rxn09060; gapfilling)
alpha-Tolualdehyde [inside] <=> alpha-Tolualdehyde [outside] (rxn09061; gapfilling)
Phenethylamine [inside] <=> Phenethylamine [outside] (rxn09080; gapfilling)
Heme [outside] <=> Heme [inside] (rxn09116; gapfilling)
L-Phenylalanine [inside] <=> L-Phenylalanine [outside] (rxn09118; gapfilling)
PAN [outside] + Na+ [outside] <=> PAN [inside] + Na+ [inside] (rxn09165; conditional)
  requires: Pantothenate:Na+ symporter (TC 2.A.21.1.1)
Propionate [inside] <=> Propionate [outside] (rxn09172; gapfilling)
H+ [outside] + Phenylpropanoate [outside] <=> H+ [inside] + Phenylpropanoate [inside] (rxn09182; conditional)
  requires: Probable 3-phenylpropionic acid transporter
L-Proline [inside] <=> L-Proline [outside] (rxn09193; conditional)
  requires: L-Proline/Glycine betaine transporter ProP
Ornithine [inside] + Putrescine [outside] <=> Ornithine [outside] + Putrescine [inside] (rxn09214; conditional)
  requires: Putrescine/proton symporter, putrescine/ornithine antiporter PotE
Putrescine [inside] <=> Putrescine [outside] (rxn09216; gapfilling)
Pyruvate [inside] <=> Pyruvate [outside] (rxn09218; gapfilling)
Phosphoenolpyruvate [inside] + Sorbitol [outside] <=> Pyruvate [inside] + D-glucitol 6-phosphate [inside] (rxn09242; conditional)
  requires: PTS system, glucitol/sorbitol-specific IIC component (EC 2.7.1.69) AND Phosphoenolpyruvate-protein phosphotransferase of PTS system (EC 2.7.3.9) AND Phosphocarrier protein of PTS system AND PTS system, glucitol/sorbitol-specific IIB component and second of two IIC components (EC 2.7.1.69) AND PTS system, glucitol/sorbitol-specific IIA component (EC 2.7.1.69)
Sorbitol [inside] <=> Sorbitol [outside] (rxn09243; gapfilling)
L-Serine [outside] + Na+ [outside] <=> L-Serine [inside] + Na+ [inside] (rxn09247; gapfilling)
L-Serine [inside] <=> L-Serine [outside] (rxn09248; gapfilling)
H+ [outside] + Shikimate [outside] <=> H+ [inside] + Shikimate [inside] (rxn09256; gapfilling)
Sulfite [inside] <=> Sulfite [outside] (rxn09260; gapfilling)
Spermidine [inside] <=> Spermidine [outside] (rxn09266; gapfilling)
Succinate [inside] + Fumarate [outside] <=> Succinate [outside] + Fumarate [inside] (rxn09273; gapfilling)
Succinate [inside] + Tartrate [outside] <=> Succinate [outside] + Tartrate [inside] (rxn09283; gapfilling)
Taurine [inside] <=> Taurine [outside] (rxn09286; gapfilling)
Thymidine [inside] <=> Thymidine [outside] (rxn09299; gapfilling)
Thiamin [inside] <=> Thiamin [outside] (rxn09300; gapfilling)
H+ [outside] + L-Threonine [inside] <=> H+ [inside] + L-Threonine [outside] (rxn09304; gapfilling)
L-Threonine [outside] + Na+ [outside] <=> L-Threonine [inside] + Na+ [inside] (rxn09306; gapfilling)
L-Threonine [inside] <=> L-Threonine [outside] (rxn09307; gapfilling)
H+ [outside] + Thymine [inside] <=> H+ [inside] + Thymine [outside] (rxn09308; gapfilling)
H+ [inside] + (CH3)3NO [inside] + Menaquinol 8 [outside] <=> H2O [inside] + (CH3)3N [inside] + Menaquinone 8 [outside] (rxn09314; conditional)
  requires: Cytochrome c-type protein TorC OR Trimethylamine-N-oxide reductase (EC 1.6.6.9) OR Cytochrome c-type protein TorY
H+ [inside] + (CH3)3NO [inside] + 2-Demethylmenaquinol 8 [outside] <=> H2O [inside] + (CH3)3N [inside] + 2-Demethylmenaquinone 8 [outside] (rxn09316; conditional)
  requires: Cytochrome c-type protein TorC OR Trimethylamine-N-oxide reductase (EC 1.6.6.9) OR Cytochrome c-type protein TorY
Myristic acid [inside] <=> Myristic acid [outside] (rxn09331; gapfilling)
L-Tyrosine [inside] <=> L-Tyrosine [outside] (rxn09339; gapfilling)
Uracil [inside] <=> Uracil [outside] (rxn09366; gapfilling)
Uridine [inside] <=> Uridine [outside] (rxn09372; gapfilling)
XAN [inside] <=> XAN [outside] (rxn09378; gapfilling)
Xylose [inside] <=> Xylose [outside] (rxn09385; gapfilling)
H2O [inside] + ATP [inside] + Zn2+ [inside] <=> ADP [inside] + Phosphate [inside] + Zn2+ [outside] + H+ [inside] (rxn09388; gapfilling)
Zn2+ [inside] + H+ [outside] <=> Zn2+ [outside] + H+ [inside] (rxn09389; gapfilling)
5,7,22,24(28)-Ergostatetraenol [inside] <=> 5,7,22,24(28)-Ergostatetraenol [outside] (rxn09645; gapfilling)
Ergosterol [outside] <=> Ergosterol [inside] (rxn09646; gapfilling)
Zymosterol [outside] <=> Zymosterol [inside] (rxn09649; gapfilling)
Xylitol [outside] <=> Xylitol [inside] (rxn09651; gapfilling)
2 H+ [outside] + Urea [outside] <=> 2 H+ [inside] + Urea [inside] (rxn09653; gapfilling)
H+ [outside] + TRHL [outside] <=> H+ [inside] + TRHL [inside] (rxn09655; gapfilling)
H+ [outside] + Sucrose [outside] <=> H+ [inside] + Sucrose [inside] (rxn09658; gapfilling)
Spermine [outside] <=> Spermine [inside] (rxn09659; gapfilling)
H+ [outside] + Spermidine [outside] <=> H+ [inside] + Spermidine [inside] (rxn09660; gapfilling)
H+ [outside] + D-Ribose [outside] <=> H+ [inside] + D-Ribose [inside] (rxn09663; gapfilling)
H+ [outside] + Peptide [outside] <=> H+ [inside] + Peptide [inside] (rxn09664; gapfilling)
Adenosine 3-5-bisphosphate [outside] <=> Adenosine 3-5-bisphosphate [inside] (rxn09665; gapfilling)
octadecynoate [outside] <=> octadecynoate [inside] (rxn09667; gapfilling)
H+ [outside] + Nicotinamide ribonucleotide [outside] <=> H+ [inside] + Nicotinamide ribonucleotide [inside] (rxn09670; gapfilling)
L-Methionine [outside] + H+ [outside] <=> L-Methionine [inside] + H+ [inside] (rxn09672; gapfilling)
H+ [outside] + Maltose [outside] <=> H+ [inside] + Maltose [inside] (rxn09673; gapfilling)
L-Glutamine [outside] + H+ [outside] <=> L-Glutamine [inside] + H+ [inside] (rxn09678; gapfilling)
Glycolaldehyde [outside] <=> Glycolaldehyde [inside] (rxn09680; gapfilling)
H+ [outside] + D-Fructose [outside] <=> H+ [inside] + D-Fructose [inside] (rxn09681; gapfilling)
TTP [outside] <=> TTP [inside] (rxn09686; gapfilling)
H+ [outside] + 7-8-Diaminononanoate [outside] <=> H+ [inside] + 7-8-Diaminononanoate [inside] (rxn09689; gapfilling)
H+ [outside] + L-Cysteine [outside] <=> H+ [inside] + L-Cysteine [inside] (rxn09690; gapfilling)
H+ [outside] + BIOT [outside] <=> H+ [inside] + BIOT [inside] (rxn09693; gapfilling)
Allantoate [outside] <=> Allantoate [inside] (rxn09697; gapfilling)
H+ [outside] + 8-Amino-7-oxononanoate [outside] <=> H+ [inside] + 8-Amino-7-oxononanoate [inside] (rxn09701; gapfilling)
H+ [outside] + 5-Aminolevulinate [outside] <=> H+ [inside] + 5-Aminolevulinate [inside] (rxn09702; gapfilling)
Indoleacetaldehyde [inside] <=> Indoleacetaldehyde [outside] (rxn09742; gapfilling)
ABEE [inside] <=> ABEE [outside] (rxn09794; gapfilling)
2-Isopropylmalate [inside] <=> 2-Isopropylmalate [outside] (rxn09801; gapfilling)
Glyoxalate [inside] <=> Glyoxalate [outside] (rxn09839; gapfilling)
0.5 O2 [inside] + 2 H+ [inside] + mql7 [inside] <=> H2O [inside] + 2 H+ [outside] + Menaquinone 7 [inside] (rxn10045; gapfilling)
H2O [inside] + ATP [inside] + Stachydrine [outside] <=> ADP [inside] + Phosphate [inside] + H+ [inside] + Stachydrine [inside] (rxn10073; gapfilling)
Formate [inside] + 3 H+ [inside] + Menaquinone 8 [inside] <=> CO2 [inside] + 2 H+ [outside] + Menaquinol 8 [inside] (rxn10115; gapfilling)
H+ [outside] + ABEE [outside] <=> H+ [inside] + ABEE [inside] (rxn10421; gapfilling)
H+ [outside] + ACTN [outside] <=> H+ [inside] + ACTN [inside] (rxn10426; gapfilling)
H+ [outside] + ALCTT [outside] <=> H+ [inside] + ALCTT [inside] (rxn10438; gapfilling)
H2O [inside] + ATP [inside] + Ca2+ [outside] <=> ADP [inside] + Phosphate [inside] + Ca2+ [inside] + H+ [inside] (rxn10447; gapfilling)
H2O [inside] + ATP [inside] + Cob(I)alamin-HBI [outside] <=> ADP [inside] + Phosphate [inside] + H+ [inside] + Cob(I)alamin-HBI [inside] (rxn10450; gapfilling)
H2O [inside] + ATP [inside] + Cd2+ [outside] <=> ADP [inside] + Phosphate [inside] + H+ [inside] + Cd2+ [inside] (rxn10453; gapfilling)
MTTL [outside] <=> MTTL [inside] (rxn10470; gapfilling)
Methane [outside] <=> Methane [inside] (rxn10471; gapfilling)
CO [inside] <=> CO [outside] (rxn10480; gapfilling)
H+ [outside] + (CH3)2NH [outside] <=> H+ [inside] + (CH3)2NH [inside] (rxn10497; gapfilling)
1.8 H+ [inside] + H2 [outside] + methanophenazine (oxidized) [inside] <=> 1.8 H+ [outside] + methanophenazine (reduced) [inside] (rxn10517; gapfilling)
H2O [inside] + ATP [inside] + K+ [outside] <=> ADP [inside] + Phosphate [inside] + H+ [outside] + K+ [inside] (rxn10558; gapfilling)
H+ [outside] + 4-Hydroxyphenylacetate [outside] <=> H+ [inside] + 4-Hydroxyphenylacetate [inside] (rxn10559; gapfilling)
H+ [inside] + Indoleacetate [inside] <=> H+ [outside] + Indoleacetate [outside] (rxn10560; gapfilling)
Methanol [outside] <=> Methanol [inside] (rxn10570; gapfilling)
H+ [outside] + monomethylamine [outside] <=> H+ [inside] + monomethylamine [inside] (rxn10573; gapfilling)
1.7 Na+ [inside] + CoM [inside] + N5-methyl-tetrahydrosarcinapterin [inside] <=> 1.7 Na+ [outside] + Methyl CoM [inside] + tetrahydrosarcinapterin [inside] (rxn10576; gapfilling)
N2 [outside] <=> N2 [inside] (rxn10577; gapfilling)
H2O [inside] + ATP [inside] + K+ [outside] + Na+ [inside] <=> ADP [inside] + Phosphate [inside] + H+ [inside] + K+ [inside] + Na+ [outside] (rxn10578; gapfilling)
H+ [outside] + PACT [outside] <=> H+ [inside] + PACT [inside] (rxn10587; gapfilling)
H+ [outside] + Sulfite [outside] <=> H+ [inside] + Sulfite [inside] (rxn10604; gapfilling)
S [outside] <=> S [inside] (rxn10605; gapfilling)
H+ [outside] + (CH3)3N [outside] <=> H+ [inside] + (CH3)3N [inside] (rxn10614; gapfilling)
unknown degradation product of cbl1 for adocbl-HBI synthesis [outside] <=> unknown degradation product of cbl1 for adocbl-HBI synthesis [inside] (rxn10616; gapfilling)
unknown riboflavin degradation product [outside] <=> unknown riboflavin degradation product [inside] (rxn10617; gapfilling)
2 Cytochrome c3+ + QH2 <=> 2 Cytochrome c2+ + Q (rxn10811; gapfilling)
H+ [outside] + L-Lactate [inside] <=> H+ [inside] + L-Lactate [outside] (rxn10818; gapfilling)
phenol palmitic acid [outside] <=> phenol palmitic acid [inside] (rxn10819; gapfilling)
K+ [inside] + Na+ [outside] <=> K+ [outside] + Na+ [inside] (rxn10820; gapfilling)
H2O [inside] + ATP [inside] + D-Arabinose [outside] <=> ADP [inside] + Phosphate [inside] + H+ [inside] + D-Arabinose [inside] (rxn10822; gapfilling)
phenol phthiocerol dimycocerosate (Mtb) [inside] <=> phenol phthiocerol dimycocerosate (Mtb) [outside] (rxn10825; gapfilling)
H2CO3 [outside] <=> H2CO3 [inside] (rxn10826; gapfilling)
bimane [inside] <=> bimane [outside] (rxn10830; gapfilling)
H2O [inside] + ATP [inside] + Maltoheptaose [outside] <=> ADP [inside] + Phosphate [inside] + H+ [inside] + Maltoheptaose [inside] (rxn10833; gapfilling)
acetyl-cystine-bimane [inside] <=> acetyl-cystine-bimane [outside] (rxn10835; gapfilling)
phthiocerol dimycocerosate A (Mtb) [inside] <=> phthiocerol dimycocerosate A (Mtb) [outside] (rxn10837; gapfilling)
H2O [inside] + ATP [inside] + TRHL [outside] <=> ADP [inside] + Phosphate [inside] + H+ [inside] + TRHL [inside] (rxn10839; gapfilling)
H2O [inside] + ATP [inside] + Citrate [outside] <=> ADP [inside] + Phosphate [inside] + H+ [inside] + Citrate [inside] (rxn10842; gapfilling)
Nicotinamide [outside] <=> Nicotinamide [inside] (rxn10867; gapfilling)
H2O [inside] + ATP [inside] + L-Serine [outside] <=> ADP [inside] + Phosphate [inside] + L-Serine [inside] + H+ [inside] (rxn10883; gapfilling)
H+ [outside] + Fumarate [inside] <=> H+ [inside] + Fumarate [outside] (rxn10901; gapfilling)
NADPH [inside] + 3 H+ [inside] + Menaquinone6 [inside] <=> NADP [inside] + 2 H+ [outside] + Menaquinol6 [inside] (rxn10910; gapfilling)
Acetamide [outside] <=> Acetamide [inside] (rxn10936; gapfilling)
Acrylamide [outside] <=> Acrylamide [inside] (rxn10941; gapfilling)
2 H+ [inside] + H2 [outside] + Menaquinone6 [inside] <=> 2 H+ [outside] + Menaquinol6 [inside] (rxn10968; gapfilling)
H+ [outside] + Nitrate [inside] <=> H+ [inside] + Nitrate [outside] (rxn10977; gapfilling)
H+ [outside] + Orotate [outside] <=> H+ [inside] + Orotate [inside] (rxn10978; gapfilling)
Pimelate [outside] <=> Pimelate [inside] (rxn10979; gapfilling)
4 H+ [inside] + 2 Cytochrome c3+ [inside] + Menaquinol6 [inside] <=> 4 H+ [outside] + 2 Cytochrome c2+ [inside] + Menaquinone6 [inside] (rxn10990; gapfilling)
Ca2+ [outside] + Citrate [outside] <=> Ca2+ [inside] + Citrate [inside] (rxn11077; gapfilling)
Citrate [outside] + Mg [outside] <=> Citrate [inside] + Mg [inside] (rxn11078; gapfilling)
H+ [outside] + galacturonate [outside] <=> H+ [inside] + D-Galacturonate [inside] (rxn11100; gapfilling)
H+ [outside] + Isoleucine [outside] <=> H+ [inside] + L-Isoleucine [inside] (rxn11110; gapfilling)
H+ [outside] + Lactate [outside] <=> H+ [inside] + Lactate [inside] (rxn11116; gapfilling)
H+ [outside] + Leucine [outside] <=> H+ [inside] + L-Leucine [inside] (rxn11119; gapfilling)
2 H+ [outside] + L-Malate [outside] + Na+ [inside] + Lactate [inside] <=> 2 H+ [inside] + L-Malate [inside] + Na+ [outside] + Lactate [outside] (rxn11137; gapfilling)
Proline [outside] <=> L-Proline [inside] (rxn11167; gapfilling)
H+ [outside] + Valine [outside] <=> H+ [inside] + L-Valine [inside] (rxn11190; gapfilling)
H+ [outside] + DPEP [outside] <=> H+ [inside] + DPEP [inside] (rxn11229; gapfilling)
H+ [outside] + TPEP [outside] <=> H+ [inside] + TPEP [inside] (rxn11230; gapfilling)
H+ [outside] + Ribose [outside] <=> H+ [inside] + D-Ribose [inside] (rxn11277; gapfilling)
ACTN [inside] <=> ACTN [outside] (rxn11319; gapfilling)
ALCTT [inside] <=> ALCTT [outside] (rxn11320; gapfilling)
BDOH [inside] <=> BDOH [outside] (rxn11322; gapfilling)
H+ [outside] + Cysteine [outside] <=> H+ [inside] + L-Cysteine [inside] (rxn11324; gapfilling)
DTYL [inside] <=> DTYL [outside] (rxn11325; gapfilling)
H+ [outside] + Histidine [outside] <=> H+ [inside] + L-Histidine [inside] (rxn11327; gapfilling)
HPL [inside] <=> HPL [outside] (rxn11329; gapfilling)
H+ [outside] + Nicotinamide [outside] <=> H+ [inside] + Nicotinamide [inside] (rxn11334; gapfilling)
PACT [inside] <=> PACT [outside] (rxn11336; gapfilling)
H+ [outside] + Phenylalanine [outside] <=> L-Phenylalanine [inside] + H+ [inside] (rxn11337; gapfilling)
PLCT [inside] <=> PLCT [outside] (rxn11338; gapfilling)
L-Proline [inside] <=> Proline [outside] (rxn11339; gapfilling)
Phosphoenolpyruvate [inside] + Galactose [outside] <=> Pyruvate [inside] + 6-Phospho-D-galactose [inside] (rxn11342; gapfilling)
H+ [outside] + N-Acetyl-D-chondrosamine [outside] <=> H+ [inside] + N-Acetyl-D-chondrosamine [inside] (rxn11396; gapfilling)
H+ [outside] + beta-Methylglucoside [outside] <=> H+ [inside] + beta-Methylglucoside [inside] (rxn11397; gapfilling)
2 H+ [outside] + meso-Tartrate [outside] <=> 2 H+ [inside] + meso-Tartrate [inside] (rxn11398; gapfilling)
H+ [outside] + L-Gulonolactone [outside] <=> H+ [inside] + L-Gulonolactone [inside] (rxn11399; gapfilling)
H+ [outside] + 2',3'-Cyclic AMP [outside] <=> H+ [inside] + 2',3'-Cyclic AMP [inside] (rxn11400; gapfilling)
H+ [outside] + 2',3'-Cyclic CMP [outside] <=> H+ [inside] + 2',3'-Cyclic CMP [inside] (rxn11401; gapfilling)
H+ [outside] + 2',3'-Cyclic UMP [outside] <=> H+ [inside] + 2',3'-Cyclic UMP [inside] (rxn11402; gapfilling)
H+ [outside] + Uridine 2'-phosphate [outside] <=> H+ [inside] + Uridine 2'-phosphate [inside] (rxn11403; gapfilling)
H+ [outside] + Methyl beta-D-galactoside [outside] <=> H+ [inside] + Methyl beta-D-galactoside [inside] (rxn11404; gapfilling)
2 H+ [outside] + N-Carbamyl-L-glutamate [outside] <=> 2 H+ [inside] + N-Carbamyl-L-glutamate [inside] (rxn11406; gapfilling)
H+ [outside] + L-Threonine phosphate [outside] <=> H+ [inside] + L-Threonine phosphate [inside] (rxn11407; gapfilling)
4-Hydroxy-benzylalcohol [outside] <=> 4-Hydroxy-benzylalcohol [inside] (rxn12376; gapfilling)
Anthranilate [outside] <=> Anthranilate [inside] (rxn12383; gapfilling)
Phenylcarbinol [outside] <=> Phenylcarbinol [inside] (rxn12384; gapfilling)
SALC [outside] <=> SALC [inside] (rxn12401; gapfilling)
Octane [outside] <=> Octane [inside] (rxn12402; gapfilling)
D-Aspartate [outside] <=> D-Aspartate [inside] (rxn12404; gapfilling)
4-Guanidinobutanoate [outside] <=> 4-Guanidinobutanoate [inside] (rxn12407; gapfilling)
benzylacetate [outside] <=> benzylacetate [inside] (rxn12408; gapfilling)
ethylsalicylate [outside] <=> ethylsalicylate [inside] (rxn12409; gapfilling)
Aspirin [outside] <=> Aspirin [inside] (rxn12410; gapfilling)
4-hydroxybenzylacetate [outside] <=> 4-hydroxybenzylacetate [inside] (rxn12411; gapfilling)
Dihydrocaffeic acid [outside] <=> Dihydrocaffeic acid [inside] (rxn12412; gapfilling)
Fe [outside] <=> Fe [inside] (rxn12420; gapfilling)
H2O [inside] + ATP [inside] + Toluol [outside] <=> ADP [inside] + Phosphate [inside] + H+ [inside] + Toluol [inside] (rxn12443; gapfilling)
2 H+ [outside] + Carbamoylphosphate [outside] <=> 2 H+ [inside] + Carbamoylphosphate [inside] (rxn12519; gapfilling)
H+ [outside] + D-Allose [outside] <=> H+ [inside] + D-Allose [inside] (rxn12520; gapfilling)
H+ [outside] + D-Threonine [outside] <=> H+ [inside] + D-Threonine [inside] (rxn12521; gapfilling)
H+ [outside] + 2-Oxobutyrate [outside] <=> H+ [inside] + 2-Oxobutyrate [inside] (rxn12522; gapfilling)
H+ [outside] + ala-L-glu-L [outside] <=> H+ [inside] + ala-L-glu-L [inside] (rxn12523; gapfilling)
H+ [outside] + alpha-Methyl-D-glucoside [outside] <=> H+ [inside] + alpha-Methyl-D-glucoside [inside] (rxn12524; gapfilling)
H+ [outside] + MEK [outside] <=> H+ [inside] + MEK [inside] (rxn12525; gapfilling)
H+ [inside] + GLUM [outside] <=> H+ [outside] + GLUM [inside] (rxn12526; gapfilling)
H+ [inside] + Lanthionine [outside] <=> H+ [outside] + Lanthionine [inside] (rxn12527; gapfilling)
H+ [outside] + Acetylcysteine [outside] <=> H+ [inside] + Acetylcysteine [inside] (rxn12528; gapfilling)
H+ [outside] + Glycerol [outside] <=> H+ [inside] + Glycerol [inside] (rxn12529; gapfilling)
H+ [outside] + D-Aspartate [outside] <=> H+ [inside] + D-Aspartate [inside] (rxn12530; gapfilling)
H+ [outside] + D-Methionine [outside] <=> H+ [inside] + D-Methionine [inside] (rxn12531; gapfilling)
H+ [outside] + Xylitol [outside] <=> H+ [inside] + Xylitol [inside] (rxn12532; gapfilling)
H+ [inside] + Phenethylamine [outside] <=> H+ [outside] + Phenethylamine [inside] (rxn12533; gapfilling)
H+ [outside] + Djenkolate [outside] <=> H+ [inside] + Djenkolate [inside] (rxn12534; gapfilling)
H+ [outside] + Isethionate [outside] <=> H+ [inside] + Isethionate [inside] (rxn12535; gapfilling)
H+ [outside] + sorbate [outside] <=> H+ [inside] + sorbate [inside] (rxn12536; gapfilling)
H+ [outside] + D-fructose-6-phosphate [outside] <=> H+ [inside] + D-fructose-6-phosphate [inside] (rxn12537; gapfilling)
H+ [outside] + Tween 80 [outside] <=> H+ [inside] + Tween 80 [inside] (rxn12538; gapfilling)
H+ [outside] + Salicin [outside] <=> H+ [inside] + Salicin [inside] (rxn12540; gapfilling)
H+ [outside] + Ethionine [outside] <=> H+ [inside] + Ethionine [inside] (rxn12541; gapfilling)
H+ [outside] + gly-asn-L [outside] <=> H+ [inside] + gly-asn-L [inside] (rxn12542; gapfilling)
2 H+ [outside] + sebacate [outside] <=> 2 H+ [inside] + sebacate [inside] (rxn12543; gapfilling)
H+ [outside] + met-L-ala-L [outside] <=> H+ [inside] + met-L-ala-L [inside] (rxn12544; gapfilling)
3 H+ [outside] + 3-Oxalomalate [outside] <=> 3 H+ [inside] + 3-Oxalomalate [inside] (rxn12545; gapfilling)
H+ [outside] + Lactitol dihydrate [outside] <=> H+ [inside] + Lactitol dihydrate [inside] (rxn12546; gapfilling)
H+ [outside] + 2',3'-Cyclic GMP [outside] <=> H+ [inside] + 2',3'-Cyclic GMP [inside] (rxn12547; gapfilling)
H+ [outside] + Amylotriose [outside] <=> H+ [inside] + Amylotriose [inside] (rxn12548; gapfilling)
H+ [outside] + 4-Hydroxybenzoate [outside] <=> H+ [inside] + 4-Hydroxybenzoate [inside] (rxn12549; gapfilling)
H+ [outside] + 2-Oxovalerate [outside] <=> H+ [inside] + 2-Oxovalerate [inside] (rxn12550; gapfilling)
H+ [outside] + D-Lyxitol [outside] <=> H+ [inside] + D-Lyxitol [inside] (rxn12551; gapfilling)
H+ [outside] + Gly-Met [outside] <=> H+ [inside] + Gly-Met [inside] (rxn12552; gapfilling)
H+ [outside] + Glycerone [outside] <=> H+ [inside] + Glycerone [inside] (rxn12553; gapfilling)
H+ [outside] + Taurine [outside] <=> H+ [inside] + Taurine [inside] (rxn12554; gapfilling)
H+ [outside] + Gly-Gln [outside] <=> H+ [inside] + Gly-Gln [inside] (rxn12555; gapfilling)
H+ [outside] + Decanoate [outside] <=> H+ [inside] + Decanoate [inside] (rxn12556; gapfilling)
2 H+ [outside] + S-Citramalate [outside] <=> 2 H+ [inside] + S-Citramalate [inside] (rxn12557; gapfilling)
2 H+ [outside] + Ala-Leu [outside] <=> 2 H+ [inside] + Ala-Leu [inside] (rxn12558; gapfilling)
H+ [outside] + butanesulfonate [outside] <=> H+ [inside] + butanesulfonate [inside] (rxn12559; gapfilling)
H+ [outside] + Hypotaurine [outside] <=> H+ [inside] + Hypotaurine [inside] (rxn12560; gapfilling)
H+ [outside] + 3-Hydroxyisobutyrate [outside] <=> H+ [inside] + 3-Hydroxyisobutyrate [inside] (rxn12561; gapfilling)
2 H+ [outside] + Itaconate [outside] <=> 2 H+ [inside] + Itaconate [inside] (rxn12562; gapfilling)
H+ [outside] + Acetamide [outside] <=> H+ [inside] + Acetamide [inside] (rxn12563; gapfilling)
H+ [outside] + Biuret [outside] <=> H+ [inside] + Biuret [inside] (rxn12564; gapfilling)
H+ [outside] + 4-Hydroxybutanoate [outside] <=> H+ [inside] + 4-Hydroxybutanoate [inside] (rxn12565; gapfilling)
H+ [outside] + 5-Aminopentanoate [outside] <=> H+ [inside] + 5-Aminopentanoate [inside] (rxn12566; gapfilling)
H+ [inside] + 3-Sulfinoalanine [outside] <=> H+ [outside] + 3-Sulfinoalanine [inside] (rxn12567; gapfilling)
2 H+ [outside] + Ala-Gln [outside] <=> 2 H+ [inside] + Ala-Gln [inside] (rxn12568; gapfilling)
2 H+ [outside] + Malonate [outside] <=> 2 H+ [inside] + Malonate [inside] (rxn12569; gapfilling)
H+ [outside] + N-Acetylmethionine [outside] <=> H+ [inside] + N-Acetylmethionine [inside] (rxn12570; gapfilling)
H+ [outside] + Quinate [outside] <=> H+ [inside] + Quinate [inside] (rxn12571; gapfilling)
2 H+ [outside] + Citraconate [outside] <=> 2 H+ [inside] + Citraconate [inside] (rxn12572; gapfilling)
H+ [outside] + Epsilcapramine [outside] <=> H+ [inside] + Epsilcapramine [inside] (rxn12573; gapfilling)
H+ [outside] + D-Arabinose [outside] <=> H+ [inside] + D-Arabinose [inside] (rxn12574; gapfilling)
H+ [outside] + D-glucose-6-phosphate [outside] <=> H+ [inside] + D-glucose-6-phosphate [inside] (rxn12575; gapfilling)
H+ [outside] + gly-pro-L [outside] <=> H+ [inside] + gly-pro-L [inside] (rxn12576; gapfilling)
H+ [outside] + Lipoamide [outside] <=> H+ [inside] + Lipoamide [inside] (rxn12577; gapfilling)
H+ [outside] + Ursin [outside] <=> H+ [inside] + Ursin [inside] (rxn12578; gapfilling)
H+ [outside] + Thyminose [outside] <=> H+ [inside] + Thyminose [inside] (rxn12579; gapfilling)
H+ [outside] + Phosphotyrosine [outside] <=> H+ [inside] + Phosphotyrosine [inside] (rxn12580; gapfilling)
H+ [outside] + Mannan [outside] <=> H+ [inside] + Mannan [inside] (rxn12581; gapfilling)
H+ [outside] + Glucose-1-phosphate [outside] <=> H+ [inside] + Glucose-1-phosphate [inside] (rxn12582; gapfilling)
H+ [outside] + Dulcose [outside] <=> H+ [inside] + Dulcose [inside] (rxn12583; gapfilling)